Pathway: riboflavin biosynthesis
Organism: Aliivibrio fischeri (strain MJ11) (Vibrio fischeri)

Class: Cofactor biosynthesis

Sub-pathway: 5-amino-6-(D-ribitylamino)uracil from GTP
Step 1 of 4: GTP cyclohydrolase-2, gene ribA (VFMJ11_1267), UniProt B5FDS3, EC 3.5.4.25
  GTP + 4 H2O = 2,5-diamino-6-hydroxy-4-(5-phosphoribosylamino)-pyrimidine + formate + 2 phosphate + 3 H(+) [RHEA:23704]
  Cofactors: Zn(2+)
  Function: Catalyzes the conversion of GTP to 2,5-diamino-6-ribosylamino-4(3H)-pyrimidinone 5'-phosphate (DARP), formate and pyrophosphate.
  Evidence for the pathway: by sequence model

Sub-pathway: riboflavin from 2-hydroxy-3-oxobutyl phosphate and 5-amino-6-(D-ribitylamino)uracil
Step 1 of 2: 6,7-dimethyl-8-ribityllumazine synthase, gene ribH (VFMJ11_0723), UniProt B5FBF8, EC 2.5.1.78
  (2S)-2-hydroxy-3-oxobutyl phosphate + 5-amino-6-(D-ribitylamino)uracil = 6,7-dimethyl-8-(1-D-ribityl)lumazine + phosphate + 2 H2O + H(+) [RHEA:26152]
  Evidence for the pathway: by sequence model
